A biochemical reaction

[Equation]
5-Hydroxykynurenamine + H2O + Oxygen <=> 4,6-Dihydroxyquinoline + Ammonia + Hydrogen peroxide + H2O

[Compounds]
- H2O (C00001, H2O)
- Oxygen (C00007, O2)
- Ammonia (C00014, NH3)
- Hydrogen peroxide (C00027, H2O2)
- 5-Hydroxykynurenamine (C05638, C9H12N2O2)
- 4,6-Dihydroxyquinoline (C05639, C9H7NO2)

[Substrate-product pairs]
- 5-Hydroxykynurenamine / 4,6-Dihydroxyquinoline (RC02713)
- Oxygen / Hydrogen peroxide (RC02755)

[Pathways]
- Tryptophan metabolism (map00380)
- Metabolic pathways (map01100)

The reaction described above: 5-hydroxykynurenamine:oxygen oxidoreductase(deaminating)(flavin-containing)
KEGG reaction R04908

[Enzymes]
- monoamine oxidase (EC 1.4.3.4)

[Orthologs]
- monoamine oxidase (MAO, aofH, K00274): human MAOA, MAOB

[Comment]
- multi-step reaction
